Target: KLHL13
Organism: Homo sapiens
Identifier: Q9P2N7
Protein name: Kelch-like protein 13

Regulation collected from pathway and interaction resources:
Binding partners, no direction known: CUL3 [HINT, InnateDB, IntAct; PMID 17543862, 21145461, 30190310, 34591642]

Intercellular roles and location: intracellular